Kinetic measurements of one enzymatic reaction
Arabidopsis thaliana: 2-alkenal reductase (EC 1.3.1.74), AER (Q39172). Source: Mechanistic and structural studies of apoform, binary, and ternary complexes of the Arabidopsis alkenal double bond reductase At5g16970 (PMID 17028190).
  forward direction; recombinant; 30 °C; Km(4-Hydroxy-2-nonenal) 0.00028 M, kcat/Km(4-Hydroxy-2-nonenal) 600 M^-1 s^-1, concentration(unknown compound) 0.002 mg/ml, concentration(4-Hydroxy-2-nonenal) 0.0001 to 0.01 M, Vmax 2e-06 katal g^-1, concentration(NADPH) 0.025 M, kcat 0.16 s^-1

Reaction: H+ + NADPH + 4-Hydroxy-2-nonenal <-> NADP+ + 4-Hydroxynonanal (SABIO-RK)